A KEGG ortholog group

[Reactions catalysed]
- Coumermycin D + 2 Pyrrole-2-carbonyl-[pcp] <=> Coumermycin A1 (R06768)
- Novclobiocin 104 + Pyrrole-2-carbonyl-[pcp] <=> Clorobiocin (R06775)

[Pathways]
- Novobiocin biosynthesis (map00401)
- Biosynthesis of secondary metabolites (map01110)

This ortholog is clorobiocin/coumermycin A biosynthesis protein CloN7/CouN7.
KEGG ortholog K12724
Symbol: cloN7, couN7

[References]
- Pojer F et al. Molecular cloning and sequence analysis of the clorobiocin biosynthetic gene cluster: new insights into the biosynthesis of aminocoumarin antibiotics. Microbiology 148:3901-11 (2002) doi:10.1099/00221287-148-12-3901
- Sattely ES et al. Total biosynthesis: in vitro reconstitution of polyketide and nonribosomal peptide pathways. Nat Prod Rep 25:757-93 (2008) doi:10.1039/b801747f
